Reaction: GTP:GTP guanylyltransferase
KEGG reaction R08057

## Equation
2 GTP <=> 3',5'-Cyclic diGMP + 2 Diphosphate

## Compounds
- Diphosphate (C00013, H4P2O7)
- GTP (C00044, C10H16N5O14P3)
- 3',5'-Cyclic diGMP (C16463, C20H24N10O14P2)

## Enzymes
- diguanylate cyclase (EC 2.7.7.65)

## Orthologs
- two-component system, cell cycle response regulator (pleD, K02488)
- diguanylate cyclase (K13069): E. coli dosC, dgcZ, dgcP

## Comment
- Response regulator pleD

## Cross-references
- RHEA: 24901
